Reaction: iodide + 3'-iodothyronamine + Acceptor = a reduced two electron carrier + 3,3'-diiodothyronamine
Not balanced or not checked.
Compounds:
- iodide (MNXM1371248; chebi:16382), I, charge -1, SMILES [I-]
- 3'-iodothyronamine (MNXM8083; chebi:233339), C14H15INO2, charge 1, SMILES [NH3+]CCC1=CC=C(OC2=CC=C(O)C(I)=C2)C=C1
- Acceptor (MNXM8975; keggC:C00028)
- a reduced two electron carrier (MNXM36; metacycM:Donor-H2), H4*, charge 0, SMILES [H][*]([H])([H])[H]
- 3,3'-diiodothyronamine (MNXM6770; chebi:233341), C14H14I2NO2, charge 1, SMILES [NH3+]CCC1=CC(I)=C(OC2=CC=C(O)C(I)=C2)C=C1

The same reaction in each source database:
- MetaCyc: 3,3'-diiodothyronamine + a reduced two electron carrier => 3'-iodothyronamine + an oxidized electron carrier + iodide + H+
- ModelSEED: 3,3'-T2AM + Donor-H2 = H+ + I- + Acceptor + 3'-iodothyronamine

Names: 3,3'-diiodothyronamine 3-deiodinase; RXN-12048.c; RXN-12048.e

Source identifiers: MetaCyc RXN-12048, ModelSEED rxn22352, ModelSEED rxn22353
MetaNetX MNXR117315
